Organism: Homo sapiens
Source: MitoCarta3.0 (Rath et al. 2021, PMID:33174596)

Members (9):
- APEX1 (apurinic/apyrimidinic endodeoxyribonuclease 1): (matrix)
- EXOG (exo/endonuclease G): (inner membrane)
- LIG3 (DNA ligase 3): (matrix)
- OGG1 (8-oxoguanine DNA glycosylase): (matrix)
- POLB (DNA polymerase beta): (matrix)
- POLG (DNA polymerase gamma, catalytic subunit): (matrix)
- PRIMPOL (primase and DNA directed polymerase): (matrix)
- RECQL4 (RecQ like helicase 4): (matrix)
- UNG (uracil DNA glycosylase): (matrix)

Mitochondrial pathway: mtDNA repair
Parent terms: is a mtDNA maintenance
